# PDGFRA (platelet derived growth factor receptor alpha)

Organism: Homo sapiens
Source: PhosphoSitePlus kinase-substrate dataset
Notation: residue and position, then seven residues on each side, with modifiable residues in lower case

Substrates (3):
- CCDC88C (coiled-coil and HOOK domain protein 88C): Y2025 PQTVWyEyGCV____ (in vitro)
- SRC (SRC proto-oncogene, non-receptor tyrosine kinase): Y419 RLIEDNEytARQGAk in PK_Tyr_Ser-Thr (in vivo)
- PDGFRA (platelet derived growth factor receptor alpha): Y1018 RLSADsGyIIPLPDI (in vitro); Y572 IsPDGHEyIyVDPMQ (in vivo); Y988 RVDSDNAyIGVtyKN (in vitro); Y574 PDGHEyIyVDPMQLP (in vivo)
